Hcar1 (MGI:MGI:2441671)
Organism: Mus musculus
Type: Gene Ontology causal activity model

Other statements:
- Hcar1 (located in intracellular organelle) [sequence orthology: PMID 19047060]
- Hcar1 (located in plasma membrane) [sequence orthology: PMID 19047060]